Caption: Schematic summarization of the regulatory roles of VqsA in QS circuits and virulence gene expression in V. alginolyticus. The pathways are illustrated with arrows (activation) or with bar-ended lines (repression) and are discussed in the text. The putative pathway indicating that VqsA might directly regulate the expression of some virulence-associated genes is depicted as dashed lines. sRNA, small RNA.
Paper: VqsA, a Novel LysR-Type Transcriptional Regulator, Coordinates Quorum Sensing (QS) and Is Controlled by QS To Regulate Virulence in the Pathogen Vibrio alginolyticus. Xiating Gao, et al. Appl Environ Microbiol. 2018 Jun 15;84(12):e00444-18. PMC5981076, F7
Pathway figure: Schematic summarization of the regulatory roles of VqsA in QS circuits and virulence gene expression in V
